Actin-related protein 2/3 complex, ARPC1B-ACTR3B-ARPC5 variant
Organism: Homo sapiens
Complex Portal accession: CPX-2583
Assembly: Heteroheptamer

Assembles branched actin networks capable of generating protrusive force and resisting mechanical deformation by stimulating new filament growth from the side of existing actin filaments associated with regions of the plasma membrane. Purified Arp2/3 complex is inactive but stimulates rapid actin polymerization in the presence of activator proteins, the most potent type being the VCA (Verprolin, cofilin, acidic) domain-containing Wiskott-Aldrich syndrome protein (WASP) family members. The Arp2/3 complex appears to bind VCA and an existing actin filament in a cooperative manner. This induces a major conformational change and ACTR2 and ACTR3B move into the side-by-side arrangement of consecutive actin subunits, mimicking a filamentous actin dimer and creating a template for new filament assembly by allowing the recruitment of an actin monomer tethered through the VC region of VCA. The new filament emerges from the existing filament in a Y-branch configuration with a regular 70 degree branch angle. The process appears to be ATP-dependent.

Properties: The ARPC1A/B and ARPC5/5L isoforms differentially affect the actin nucleating properties of the Arp2/3 complex and the stability of the branched filament networks generated by it. Complexes containing ARPC1B and ARPC5L are significantly better at promoting actin assembly than those with ARPC1A and ARPC5 and the resulting networks are disassembled more slowly. This may be due looser, less structured N-terminal region of ARPC5L which may effect ATP binding.

Gene Ontology: actin binding (GO:0003779); ATP binding (GO:0005524); Arp2/3 protein complex (GO:0005885); actin cytoskeleton (GO:0015629); Arp2/3 complex-mediated actin nucleation (GO:0034314)

Components:
- ARPC1B (Actin-related protein 2/3 complex subunit 1B, UniProt O15143), 1 copy
- ARPC2 (Actin-related protein 2/3 complex subunit 2, UniProt O15144), 1 copy
- ARPC3 (Actin-related protein 2/3 complex subunit 3, UniProt O15145), 1 copy
- ARPC5 (Actin-related protein 2/3 complex subunit 5, UniProt O15511), 1 copy
- ARPC4 (Actin-related protein 2/3 complex subunit 4, UniProt P59998), 1 copy
- ACTR2 (Actin-related protein 2, UniProt P61160), 1 copy
- ACTR3B (Actin-related protein 3B, UniProt Q9P1U1), 1 copy

Reactome: R-HSA-8868713
Evidence: biological system reconstruction evidence based on paralogy evidence used in manual assertion (ECO:0005546)
References: PMID 32661131, PMID 26655834